Organism: Homo sapiens
Source: HPA subcellular, main location

Members (13):
- ACRV1, ACTL7A, FAM187A, FMR1NB, IL4I1, IZUMO2, PRSS55, SLC26A3, SPACA1, SPACA3, SPACA4, SPINK2, ULK3

Category: Acrosome